Sec61 complex
KEGG module M00401
Type: Structural complex
This entry has been withdrawn from the current release.

[Required orthologs, block by block]
1. complex of protein transport protein SEC61 subunit alpha (SEC61A, K10956) + protein transport protein SEC61 subunit beta (SEC61B, SBH2, K09481) + protein transport protein SEC61 subunit gamma and related proteins (SEC61G, SSS1, K07342) Genes: human SEC61A1, SEC61A2, SEC61B, SEC61G; budding yeast SSH1, SEC61, SBH2, SBH1, SSS1; Arabidopsis AT1G29310, AT1G78720, SCY1, AT2G34250, SEC61_BETA, AT3G60540, AT5G60460, AT3G48570, AT4G24920, AT5G50460.

[Logical definition]
K10956+K09481+K07342
